Organism: Homo sapiens
Category: Metabolic

Summary:
Sevelamer is a drug that is not metabolized by the human body as determined by current research and biotransformer analysis. Sevelamer passes through the liver and is then excreted from the body mainly through the kidney.

Proteins:
Solute carrier organic anion transporter family member 1B1 (SLCO1B1, Q9Y6L6)

Compounds and other labels in the diagram:
Liver; Sevelamer

References:
PMID 29126136, PMID 10358072, PMID 10601278, PMID 10644574

Pathway: Sevelamer Drug Metabolism (SMP0130518, PW132186)